Curated chemical-gene interactions, Comparative Toxicogenomics Database
Organism: Sus scrofa

The compound results in decreased activity of protein:
- SLC22A5 (PMID 16826461)

Compound: pivaloylcarnitine (MeSH C054040)
